Candidate Homo sapiens genes, from OCR of the figure and alias matching: SHE, GRB2, PWRN1, HCG18, XIST, BAD, REST, PER3, CRK, RHOA

Caption: displays the chemokine signaling pathway with all top-ranking lncRNAs and their interaction with pathway genes. Genes are presented as rectangles and lncRNAs as octagons
Paper: Unveiling Racial Disparities in Localized Prostate Cancer: A Systems-Level Exploration of the lncRNA Landscape. Rebecca A. Morgan, et al. Genes (Basel). 2025 Feb;16(2). PMC11855151, F6
Pathway figure: displays the chemokine signaling pathway with all top-ranking lncRNAs and their interaction with pathway genes
